Proposed metabolic pathways for synthesis of the different monomers observed in the PHAs produced by GAOs in this study
Community Structure Evolution and Enrichment of Glycogen-Accumulating Organisms Producing Polyhydroxyalkanoates from Fermented Molasses . Ana R. Pisco, et al. Appl Environ Microbiol. 2009 Jul;75(14):4676-4686. PMC2708429, FIG. 4

Proposed metabolic pathways for synthesis of the different monomers observed in the PHAs produced by GAOs in this study. ED, Entner-Doudoroff pathway; TCA, tricarboxylic acid cycle; CoA, coenzyme A; CoASH, reduced form of CoA; ACP, acyl carrier protein; ACPSH, reduced form of ACP; FADH2, flavin adenine dinucleotide (reduced form).
